Sodium Chloride (part 7 of 12)
Homo sapiens, Comparative Toxicogenomics Database, MeSH D012965

- [Sodium Chloride co-treated with pyrogallol 1,3-dimethyl ether] results in increased expression of MPST protein (PMID 38598786)
- [Sodium Chloride co-treated with Furaldehyde] results in increased expression of and affects the localization of MSLN protein (PMID 38598786)
- [Sodium Chloride co-treated with Furaldehyde] results in increased expression of MSLN protein (PMID 38598786)
- [Sodium Chloride co-treated with pyrogallol 1,3-dimethyl ether] results in decreased expression of MSLN protein (PMID 38598786)
- [Sodium Chloride co-treated with Furaldehyde] results in increased expression of MSN protein (PMID 38598786)
- [Sodium Chloride co-treated with pyrogallol 1,3-dimethyl ether] results in decreased expression of MSN protein (PMID 38598786)
- [Sodium Chloride co-treated with pyrogallol 1,3-dimethyl ether] results in increased expression of and affects the localization of MSN protein (PMID 38598786)
- [Sodium Chloride co-treated with Furaldehyde] results in increased expression of and affects the localization of MTAP protein (PMID 38598786)
- [Sodium Chloride co-treated with Furaldehyde] results in increased expression of MTAP protein (PMID 38598786)
- [Sodium Chloride co-treated with pyrogallol 1,3-dimethyl ether] results in decreased expression of MTAP protein (PMID 38598786)
- [Sodium Chloride co-treated with Furaldehyde] results in decreased expression of MTHFD1 protein (PMID 38598786)
- [Sodium Chloride co-treated with Furaldehyde] results in increased expression of and affects the localization of MTHFD1 protein (PMID 38598786)
- [Sodium Chloride co-treated with pyrogallol 1,3-dimethyl ether] results in decreased expression of and affects the localization of MTHFD1 protein (PMID 38598786)
- [Sodium Chloride co-treated with Furaldehyde] results in increased expression of and affects the localization of MVP protein (PMID 38598786)
- [Sodium Chloride co-treated with Furaldehyde] results in increased expression of and affects the localization of MX1 protein (PMID 38598786)
- [Sodium Chloride co-treated with pyrogallol 1,3-dimethyl ether] results in decreased expression of and affects the localization of MX1 protein (PMID 38598786)
- [Sodium Chloride co-treated with pyrogallol 1,3-dimethyl ether] results in decreased expression of MX1 protein (PMID 38598786)
- [Sodium Chloride co-treated with Furaldehyde] results in increased expression of and affects the localization of MX2 protein (PMID 38598786)
- [Sodium Chloride co-treated with pyrogallol 1,3-dimethyl ether] results in decreased expression of and affects the localization of MX2 protein (PMID 38598786)
- [Sodium Chloride co-treated with pyrogallol 1,3-dimethyl ether] results in decreased expression of MX2 protein (PMID 38598786)
- [Sodium Chloride co-treated with Furaldehyde] results in decreased expression of MYBBP1A protein (PMID 38598786)
- [Sodium Chloride co-treated with Furaldehyde] results in increased expression of and affects the localization of MYBBP1A protein (PMID 38598786)
- [Sodium Chloride co-treated with pyrogallol 1,3-dimethyl ether] results in decreased expression of and affects the localization of MYBBP1A protein (PMID 38598786)
- [Sodium Chloride co-treated with pyrogallol 1,3-dimethyl ether] results in increased expression of MYBBP1A protein (PMID 38598786)
- [Sodium Chloride co-treated with Furaldehyde] results in decreased expression of MYH10 protein (PMID 38598786)
- [Sodium Chloride co-treated with Furaldehyde] results in increased expression of and affects the localization of MYH10 protein (PMID 38598786)
- [Sodium Chloride co-treated with pyrogallol 1,3-dimethyl ether] results in decreased expression of and affects the localization of MYH10 protein (PMID 38598786)
- [Sodium Chloride co-treated with pyrogallol 1,3-dimethyl ether] results in increased expression of MYH10 protein (PMID 38598786)
- [Sodium Chloride co-treated with Furaldehyde] results in decreased expression of MYH9 protein (PMID 38598786)
- [Sodium Chloride co-treated with Furaldehyde] results in increased expression of and affects the localization of MYH9 protein (PMID 38598786)
- [Sodium Chloride co-treated with pyrogallol 1,3-dimethyl ether] results in decreased expression of and affects the localization of MYH9 protein (PMID 38598786)
- [Sodium Chloride co-treated with pyrogallol 1,3-dimethyl ether] results in increased expression of MYH9 protein (PMID 38598786)
- [Sodium Chloride co-treated with pyrogallol 1,3-dimethyl ether] results in decreased expression of and affects the localization of MYL6 protein (PMID 38598786)
- [Sodium Chloride co-treated with pyrogallol 1,3-dimethyl ether] results in increased expression of and affects the localization of MYO18A protein (PMID 38598786)
- [Sodium Chloride co-treated with Furaldehyde] results in decreased expression of MYO1B protein (PMID 38598786)
- [Sodium Chloride co-treated with pyrogallol 1,3-dimethyl ether] results in increased expression of MYO1B protein (PMID 38598786)
- [Sodium Chloride co-treated with Furaldehyde] results in decreased expression of MYO1C protein (PMID 38598786)
- [Sodium Chloride co-treated with pyrogallol 1,3-dimethyl ether] results in decreased expression of and affects the localization of MYO1C protein (PMID 38598786)
- [Sodium Chloride co-treated with pyrogallol 1,3-dimethyl ether] results in increased expression of MYO1C protein (PMID 38598786)
- [Sodium Chloride co-treated with Furaldehyde] results in decreased expression of MYO1E protein (PMID 38598786)
- [Sodium Chloride co-treated with pyrogallol 1,3-dimethyl ether] results in decreased expression of and affects the localization of MYO1E protein (PMID 38598786)
- [Sodium Chloride co-treated with pyrogallol 1,3-dimethyl ether] results in decreased expression of and affects the localization of MYO5B protein (PMID 38598786)
- [Sodium Chloride co-treated with Furaldehyde] results in decreased expression of and affects the localization of MYO6 protein (PMID 38598786)
- [Sodium Chloride co-treated with Furaldehyde] results in decreased expression of and affects the localization of MYOF protein (PMID 38598786)
- [Sodium Chloride co-treated with Furaldehyde] results in increased expression of MYOF protein (PMID 38598786)
- [Sodium Chloride co-treated with pyrogallol 1,3-dimethyl ether] results in decreased expression of MYOF protein (PMID 38598786)
- [Sodium Chloride co-treated with pyrogallol 1,3-dimethyl ether] results in increased expression of and affects the localization of MYOF protein (PMID 38598786)
- [Sodium Chloride co-treated with Furaldehyde] results in decreased expression of NAA15 protein (PMID 38598786)
- [Sodium Chloride co-treated with Furaldehyde] results in increased expression of and affects the localization of NAA15 protein (PMID 38598786)
- [Sodium Chloride co-treated with pyrogallol 1,3-dimethyl ether] results in increased expression of NAA15 protein (PMID 38598786)
- [Sodium Chloride co-treated with Furaldehyde] results in decreased expression of and affects the localization of NACA protein (PMID 38598786)
- [Sodium Chloride co-treated with Furaldehyde] results in increased expression of NACA protein (PMID 38598786)
- [Sodium Chloride co-treated with pyrogallol 1,3-dimethyl ether] results in decreased expression of NACA protein (PMID 38598786)
- [Sodium Chloride co-treated with pyrogallol 1,3-dimethyl ether] results in increased expression of and affects the localization of NACA protein (PMID 38598786)
- [Sodium Chloride co-treated with Furaldehyde] results in increased expression of and affects the localization of NAGK protein (PMID 38598786)
- [Sodium Chloride co-treated with pyrogallol 1,3-dimethyl ether] results in decreased expression of and affects the localization of NAGK protein (PMID 38598786)
- [Sodium Chloride co-treated with Furaldehyde] results in increased expression of and affects the localization of NAMPT protein (PMID 38598786)
- [Sodium Chloride co-treated with pyrogallol 1,3-dimethyl ether] results in decreased expression of and affects the localization of NAMPT protein (PMID 38598786)
- [Sodium Chloride co-treated with pyrogallol 1,3-dimethyl ether] results in decreased expression of NAMPT protein (PMID 38598786)
- [Sodium Chloride co-treated with Furaldehyde] results in decreased expression of and affects the localization of NAP1L4 protein (PMID 38598786)
- [Sodium Chloride co-treated with pyrogallol 1,3-dimethyl ether] results in increased expression of and affects the localization of NAP1L4 protein (PMID 38598786)
- [Sodium Chloride co-treated with Furaldehyde] results in increased expression of and affects the localization of NAPA protein (PMID 38598786)
- [Sodium Chloride co-treated with Furaldehyde] results in decreased expression of NARS1 protein (PMID 38598786)
- [Sodium Chloride co-treated with Furaldehyde] results in increased expression of and affects the localization of NARS1 protein (PMID 38598786)
- [Sodium Chloride co-treated with pyrogallol 1,3-dimethyl ether] results in decreased expression of and affects the localization of NARS1 protein (PMID 38598786)
- [Sodium Chloride co-treated with Furaldehyde] results in increased expression of and affects the localization of NBEAL2 protein (PMID 38598786)
- [Sodium Chloride co-treated with pyrogallol 1,3-dimethyl ether] results in decreased expression of and affects the localization of NBEAL2 protein (PMID 38598786)
- [Sodium Chloride co-treated with Furaldehyde] results in increased expression of NCCRP1 protein (PMID 38598786)
- [Sodium Chloride co-treated with pyrogallol 1,3-dimethyl ether] results in decreased expression of NCCRP1 protein (PMID 38598786)
- [Sodium Chloride co-treated with Furaldehyde] results in decreased expression of NCKAP1 protein (PMID 38598786)
- [Sodium Chloride co-treated with Furaldehyde] results in increased expression of and affects the localization of NCKAP1 protein (PMID 38598786)
- [Sodium Chloride co-treated with pyrogallol 1,3-dimethyl ether] results in decreased expression of and affects the localization of NCKAP1 protein (PMID 38598786)
- [Sodium Chloride co-treated with Furaldehyde] results in increased expression of and affects the localization of NCL protein (PMID 38598786)
- [Sodium Chloride co-treated with Furaldehyde] results in increased expression of NCL protein (PMID 38598786)
- [Sodium Chloride co-treated with pyrogallol 1,3-dimethyl ether] results in decreased expression of NCL protein (PMID 38598786)
- [Sodium Chloride co-treated with pyrogallol 1,3-dimethyl ether] results in increased expression of and affects the localization of NCL protein (PMID 38598786)
- [Sodium Chloride co-treated with Furaldehyde] results in decreased expression of and affects the localization of NDRG1 protein (PMID 38598786)
- [Sodium Chloride co-treated with pyrogallol 1,3-dimethyl ether] results in increased expression of and affects the localization of NDRG1 protein (PMID 38598786)
- [Sodium Chloride co-treated with Furaldehyde] results in increased expression of and affects the localization of NDUFS1 protein (PMID 38598786)
- [Sodium Chloride co-treated with Furaldehyde] results in increased expression of and affects the localization of NDUFS3 protein (PMID 38598786)
- [Sodium Chloride co-treated with pyrogallol 1,3-dimethyl ether] results in increased expression of NDUFS3 protein (PMID 38598786)
- [Sodium Chloride co-treated with Furaldehyde] results in decreased expression of and affects the localization of NEBL protein (PMID 38598786)
- Apigenin inhibits the reaction [Sodium Chloride results in increased expression of NFAT5 mRNA] (PMID 26800359)
- Luteolin inhibits the reaction [Sodium Chloride results in increased expression of NFAT5 mRNA] (PMID 26800359)
- myxothiazol inhibits the reaction [Sodium Chloride results in increased activity of NFAT5 protein] (PMID 16303854)
- Quercetin inhibits the reaction [Sodium Chloride results in increased expression of NFAT5 mRNA] (PMID 26800359)
- Rotenone inhibits the reaction [Sodium Chloride results in increased activity of NFAT5 protein] (PMID 16303854)
- [Sodium Chloride results in increased abundance of Reactive Oxygen Species] which results in increased activity of NFAT5 protein (PMID 16303854)
- [Sodium Chloride co-treated with Furaldehyde] results in increased expression of NHERF1 protein (PMID 38598786)
- [Sodium Chloride co-treated with pyrogallol 1,3-dimethyl ether] results in decreased expression of NHERF1 protein (PMID 38598786)
- [Sodium Chloride co-treated with Furaldehyde] results in decreased expression of and affects the localization of NHSL3 protein (PMID 38598786)
- [Sodium Chloride co-treated with pyrogallol 1,3-dimethyl ether] results in increased expression of and affects the localization of NHSL3 protein (PMID 38598786)
- [Sodium Chloride co-treated with Furaldehyde] results in decreased expression of NIBAN2 protein (PMID 38598786)
- [Sodium Chloride co-treated with pyrogallol 1,3-dimethyl ether] results in decreased expression of and affects the localization of NIBAN2 protein (PMID 38598786)
- puerarin inhibits the reaction [Sodium Chloride results in increased expression of NLRP3 protein] (PMID 37865300)
- SIRT1 protein promotes the reaction [puerarin inhibits the reaction [Sodium Chloride results in increased expression of NLRP3 protein]] (PMID 37865300)
- [Sodium Chloride co-treated with Furaldehyde] results in increased expression of and affects the localization of NME1 protein (PMID 38598786)
- [Sodium Chloride co-treated with Furaldehyde] results in increased expression of NME1 protein (PMID 38598786)
- [Sodium Chloride co-treated with Furaldehyde] results in increased expression of and affects the localization of NOLC1 protein (PMID 38598786)
- [Sodium Chloride co-treated with Furaldehyde] results in increased expression of NOLC1 protein (PMID 38598786)
- [Sodium Chloride co-treated with pyrogallol 1,3-dimethyl ether] results in decreased expression of NOLC1 protein (PMID 38598786)
- [Sodium Chloride co-treated with Furaldehyde] results in decreased expression of and affects the localization of NONO protein (PMID 38598786)
- [Sodium Chloride co-treated with pyrogallol 1,3-dimethyl ether] results in increased expression of and affects the localization of NONO protein (PMID 38598786)
- [Sodium Chloride co-treated with Furaldehyde] results in decreased expression of NOP56 protein (PMID 38598786)
- [Sodium Chloride co-treated with Furaldehyde] results in increased expression of and affects the localization of NOP56 protein (PMID 38598786)
- [Sodium Chloride co-treated with Furaldehyde] results in decreased expression of NOP58 protein (PMID 38598786)
- [Sodium Chloride co-treated with Furaldehyde] results in increased expression of and affects the localization of NOP58 protein (PMID 38598786)
- [Sodium Chloride co-treated with pyrogallol 1,3-dimethyl ether] results in decreased expression of and affects the localization of NOP58 protein (PMID 38598786)
- [Sodium Chloride co-treated with Furaldehyde] results in increased expression of and affects the localization of NPEPPS protein (PMID 38598786)
- [Sodium Chloride co-treated with pyrogallol 1,3-dimethyl ether] results in decreased expression of and affects the localization of NPEPPS protein (PMID 38598786)
- [Sodium Chloride co-treated with pyrogallol 1,3-dimethyl ether] results in decreased expression of NPEPPS protein (PMID 38598786)
- [Sodium Chloride co-treated with Furaldehyde] results in increased expression of and affects the localization of NPM1 protein (PMID 38598786)
- [Sodium Chloride co-treated with Furaldehyde] results in increased expression of NPM1 protein (PMID 38598786)
- [Sodium Chloride co-treated with pyrogallol 1,3-dimethyl ether] results in decreased expression of and affects the localization of NPM1 protein (PMID 38598786)
- [Sodium Chloride co-treated with pyrogallol 1,3-dimethyl ether] results in decreased expression of NPM1 protein (PMID 38598786)
- [Sodium Chloride co-treated with Furaldehyde] results in decreased expression of and affects the localization of NPTN protein (PMID 38598786)
- [Sodium Chloride co-treated with pyrogallol 1,3-dimethyl ether] results in increased expression of and affects the localization of NPTN protein (PMID 38598786)
- [Sodium Chloride co-treated with Furaldehyde] results in increased expression of and affects the localization of NSDHL protein (PMID 38598786)
- [Sodium Chloride co-treated with Furaldehyde] results in decreased expression of NSF protein (PMID 38598786)
- [Sodium Chloride co-treated with Furaldehyde] results in increased expression of and affects the localization of NSF protein (PMID 38598786)
- [Sodium Chloride co-treated with pyrogallol 1,3-dimethyl ether] results in decreased expression of and affects the localization of NSF protein (PMID 38598786)
- [Sodium Chloride co-treated with pyrogallol 1,3-dimethyl ether] results in increased expression of NSF protein (PMID 38598786)
- [Sodium Chloride co-treated with Furaldehyde] results in decreased expression of and affects the localization of NSFL1C protein (PMID 38598786)
- [Sodium Chloride co-treated with Furaldehyde] results in increased expression of NSFL1C protein (PMID 38598786)
- [Sodium Chloride co-treated with pyrogallol 1,3-dimethyl ether] results in decreased expression of NSFL1C protein (PMID 38598786)
- [Sodium Chloride co-treated with pyrogallol 1,3-dimethyl ether] results in increased expression of and affects the localization of NSFL1C protein (PMID 38598786)
- [Sodium Chloride co-treated with Furaldehyde] results in decreased expression of NSUN2 protein (PMID 38598786)
- [Sodium Chloride co-treated with Furaldehyde] results in increased expression of and affects the localization of NSUN2 protein (PMID 38598786)
- [Sodium Chloride co-treated with pyrogallol 1,3-dimethyl ether] results in decreased expression of and affects the localization of NSUN2 protein (PMID 38598786)
- [Sodium Chloride co-treated with pyrogallol 1,3-dimethyl ether] results in increased expression of NSUN2 protein (PMID 38598786)
- [Sodium Chloride co-treated with pyrogallol 1,3-dimethyl ether] results in decreased expression of and affects the localization of NT5C2 protein (PMID 38598786)
- [Sodium Chloride co-treated with Furaldehyde] results in decreased expression of and affects the localization of NUDC protein (PMID 38598786)
- [Sodium Chloride co-treated with Furaldehyde] results in increased expression of NUDC protein (PMID 38598786)
- [Sodium Chloride co-treated with pyrogallol 1,3-dimethyl ether] results in decreased expression of NUDC protein (PMID 38598786)
- [Sodium Chloride co-treated with pyrogallol 1,3-dimethyl ether] results in increased expression of and affects the localization of NUDC protein (PMID 38598786)
- [Sodium Chloride co-treated with Furaldehyde] results in decreased expression of and affects the localization of OAS2 protein (PMID 38598786)
- [Sodium Chloride co-treated with Furaldehyde] results in decreased expression of OAS2 protein (PMID 38598786)
- [Sodium Chloride co-treated with Furaldehyde] results in increased expression of and affects the localization of OAS3 protein (PMID 38598786)
- [Sodium Chloride co-treated with pyrogallol 1,3-dimethyl ether] results in decreased expression of and affects the localization of OAS3 protein (PMID 38598786)
- puerarin inhibits the reaction [Sodium Chloride results in decreased expression of OCLN protein] (PMID 37865300)
- SIRT1 protein promotes the reaction [puerarin inhibits the reaction [Sodium Chloride results in decreased expression of OCLN protein]] (PMID 37865300)
- [Sodium Chloride co-treated with Furaldehyde] results in decreased expression of OGDHL protein (PMID 38598786)
- [Sodium Chloride co-treated with Furaldehyde] results in increased expression of and affects the localization of OGDHL protein (PMID 38598786)
- [Sodium Chloride co-treated with pyrogallol 1,3-dimethyl ether] results in decreased expression of and affects the localization of OGDHL protein (PMID 38598786)
- [Sodium Chloride co-treated with pyrogallol 1,3-dimethyl ether] results in increased expression of and affects the localization of OLA1 protein (PMID 38598786)
- [Sodium Chloride co-treated with Furaldehyde] results in decreased expression of and affects the localization of OPTN protein (PMID 38598786)
- [Sodium Chloride co-treated with pyrogallol 1,3-dimethyl ether] results in increased expression of OPTN protein (PMID 38598786)
- [Sodium Chloride co-treated with Furaldehyde] results in decreased expression of and affects the localization of OTUB1 protein (PMID 38598786)
- [Sodium Chloride co-treated with pyrogallol 1,3-dimethyl ether] results in increased expression of OXCT1 protein (PMID 38598786)
- [Sodium Chloride co-treated with Furaldehyde] results in decreased expression of and affects the localization of OXSR1 protein (PMID 38598786)
- [Sodium Chloride co-treated with Furaldehyde] results in increased expression of and affects the localization of P4HB protein (PMID 38598786)
- [Sodium Chloride co-treated with Furaldehyde] results in increased expression of P4HB protein (PMID 38598786)
- [Sodium Chloride co-treated with pyrogallol 1,3-dimethyl ether] results in decreased expression of and affects the localization of P4HB protein (PMID 38598786)
- [Sodium Chloride co-treated with pyrogallol 1,3-dimethyl ether] results in decreased expression of P4HB protein (PMID 38598786)
- [Sodium Chloride co-treated with Furaldehyde] results in increased expression of and affects the localization of PA2G4 protein (PMID 38598786)
- [Sodium Chloride co-treated with pyrogallol 1,3-dimethyl ether] results in decreased expression of and affects the localization of PA2G4 protein (PMID 38598786)
- [Sodium Chloride co-treated with Furaldehyde] results in decreased expression of and affects the localization of PABPC3 protein (PMID 38598786)
- [Sodium Chloride co-treated with pyrogallol 1,3-dimethyl ether] results in decreased expression of PABPC3 protein (PMID 38598786)
- [Sodium Chloride co-treated with pyrogallol 1,3-dimethyl ether] results in increased expression of and affects the localization of PABPC3 protein (PMID 38598786)
- [Sodium Chloride co-treated with Furaldehyde] results in increased expression of and affects the localization of PAFAH1B1 protein (PMID 38598786)
- [Sodium Chloride co-treated with Furaldehyde] results in decreased expression of and affects the localization of PALLD protein (PMID 38598786)
- [Sodium Chloride co-treated with Furaldehyde] results in increased expression of and affects the localization of PARK7 protein (PMID 38598786)
- [Sodium Chloride co-treated with Furaldehyde] results in increased expression of PARK7 protein (PMID 38598786)
- [Sodium Chloride co-treated with pyrogallol 1,3-dimethyl ether] results in decreased expression of PARK7 protein (PMID 38598786)
- [Sodium Chloride co-treated with Furaldehyde] results in decreased expression of PC protein (PMID 38598786)
- [Sodium Chloride co-treated with Furaldehyde] results in increased expression of and affects the localization of PC protein (PMID 38598786)
- [Sodium Chloride co-treated with pyrogallol 1,3-dimethyl ether] results in decreased expression of and affects the localization of PC protein (PMID 38598786)
- [Sodium Chloride co-treated with pyrogallol 1,3-dimethyl ether] results in increased expression of PC protein (PMID 38598786)
- [Sodium Chloride co-treated with Furaldehyde] results in decreased expression of and affects the localization of PCBP1 protein (PMID 38598786)
- [Sodium Chloride co-treated with Furaldehyde] results in decreased expression of PCK2 protein (PMID 38598786)
- [Sodium Chloride co-treated with Furaldehyde] results in increased expression of and affects the localization of PCK2 protein (PMID 38598786)
- [Sodium Chloride co-treated with pyrogallol 1,3-dimethyl ether] results in increased expression of PCK2 protein (PMID 38598786)
- [Sodium Chloride co-treated with Furaldehyde] results in increased expression of PCNP protein (PMID 38598786)
- [Sodium Chloride co-treated with pyrogallol 1,3-dimethyl ether] results in decreased expression of PCNP protein (PMID 38598786)
- [Sodium Chloride co-treated with pyrogallol 1,3-dimethyl ether] results in increased expression of and affects the localization of PCNP protein (PMID 38598786)
- [Sodium Chloride co-treated with Furaldehyde] results in decreased expression of PCYOX1 protein (PMID 38598786)
- [Sodium Chloride co-treated with pyrogallol 1,3-dimethyl ether] results in decreased expression of PDAP1 protein (PMID 38598786)
- [Sodium Chloride co-treated with pyrogallol 1,3-dimethyl ether] results in increased expression of and affects the localization of PDAP1 protein (PMID 38598786)
- [Sodium Chloride co-treated with Furaldehyde] results in decreased expression of and affects the localization of PDCD5 protein (PMID 38598786)
- [Sodium Chloride co-treated with pyrogallol 1,3-dimethyl ether] results in decreased expression of PDCD5 protein (PMID 38598786)
- [Sodium Chloride co-treated with pyrogallol 1,3-dimethyl ether] results in increased expression of and affects the localization of PDCD5 protein (PMID 38598786)
- [Sodium Chloride co-treated with Furaldehyde] results in decreased expression of and affects the localization of PDCD6IP protein (PMID 38598786)
- [Sodium Chloride co-treated with Furaldehyde] results in decreased expression of PDCD6IP protein (PMID 38598786)
- [Sodium Chloride co-treated with Furaldehyde] results in increased expression of and affects the localization of PDHA1 protein (PMID 38598786)
- [Sodium Chloride co-treated with pyrogallol 1,3-dimethyl ether] results in decreased expression of PDHA1 protein (PMID 38598786)
- [Sodium Chloride co-treated with Furaldehyde] results in increased expression of and affects the localization of PDIA3 protein (PMID 38598786)
- [Sodium Chloride co-treated with Furaldehyde] results in increased expression of PDIA3 protein (PMID 38598786)
- [Sodium Chloride co-treated with pyrogallol 1,3-dimethyl ether] results in decreased expression of and affects the localization of PDIA3 protein (PMID 38598786)
- [Sodium Chloride co-treated with pyrogallol 1,3-dimethyl ether] results in decreased expression of PDIA3 protein (PMID 38598786)
- [Sodium Chloride co-treated with Furaldehyde] results in increased expression of PDIA4 protein (PMID 38598786)
- [Sodium Chloride co-treated with pyrogallol 1,3-dimethyl ether] results in decreased expression of PDIA4 protein (PMID 38598786)
- [Sodium Chloride co-treated with Furaldehyde] results in increased expression of and affects the localization of PDIA6 protein (PMID 38598786)
- [Sodium Chloride co-treated with Furaldehyde] results in increased expression of PDIA6 protein (PMID 38598786)
- [Sodium Chloride co-treated with pyrogallol 1,3-dimethyl ether] results in decreased expression of and affects the localization of PDIA6 protein (PMID 38598786)
- [Sodium Chloride co-treated with pyrogallol 1,3-dimethyl ether] results in decreased expression of PDIA6 protein (PMID 38598786)
- [Sodium Chloride co-treated with Furaldehyde] results in decreased expression of and affects the localization of PDLIM1 protein (PMID 38598786)
- [Sodium Chloride co-treated with pyrogallol 1,3-dimethyl ether] results in decreased expression of PDLIM1 protein (PMID 38598786)
- [Sodium Chloride co-treated with pyrogallol 1,3-dimethyl ether] results in increased expression of and affects the localization of PDLIM1 protein (PMID 38598786)
- [Sodium Chloride co-treated with Furaldehyde] results in decreased expression of and affects the localization of PDLIM4 protein (PMID 38598786)
- [Sodium Chloride co-treated with pyrogallol 1,3-dimethyl ether] results in increased expression of and affects the localization of PDLIM4 protein (PMID 38598786)
- [Sodium Chloride co-treated with pyrogallol 1,3-dimethyl ether] results in decreased expression of and affects the localization of PDLIM5 protein (PMID 38598786)
- [Sodium Chloride co-treated with Furaldehyde] results in decreased expression of and affects the localization of PDLIM7 protein (PMID 38598786)
- [Sodium Chloride co-treated with pyrogallol 1,3-dimethyl ether] results in increased expression of and affects the localization of PDLIM7 protein (PMID 38598786)
- [Sodium Chloride co-treated with Furaldehyde] results in increased expression of and affects the localization of PEBP1 protein (PMID 38598786)
- [Sodium Chloride co-treated with pyrogallol 1,3-dimethyl ether] results in decreased expression of and affects the localization of PEBP1 protein (PMID 38598786)
- [Sodium Chloride co-treated with pyrogallol 1,3-dimethyl ether] results in decreased expression of PEBP1 protein (PMID 38598786)
- [Sodium Chloride co-treated with pyrogallol 1,3-dimethyl ether] results in increased expression of PEF1 protein (PMID 38598786)
- [Sodium Chloride co-treated with Furaldehyde] results in decreased expression of PFKP protein (PMID 38598786)
- [Sodium Chloride co-treated with Furaldehyde] results in increased expression of and affects the localization of PFN1 protein (PMID 38598786)
- [Sodium Chloride co-treated with pyrogallol 1,3-dimethyl ether] results in decreased expression of and affects the localization of PFN1 protein (PMID 38598786)
- [Sodium Chloride co-treated with Furaldehyde] results in decreased expression of PFN2 protein (PMID 38598786)
- [Sodium Chloride co-treated with pyrogallol 1,3-dimethyl ether] results in decreased expression of and affects the localization of PFN2 protein (PMID 38598786)
- [Sodium Chloride co-treated with pyrogallol 1,3-dimethyl ether] results in increased expression of PFN2 protein (PMID 38598786)
